Bacteriochlorophyllide d (cpd19430) in ModelSEED biochemistry

formula C30H26MgN4O4R2, charge 0; SMILES *C1=C(C)/C2=C/c3c(C(C)O)c(C)c4[n]3[Mg][n]3c(c(*)c5c3C(=CC5=O)C3=NC(=C4)[C@@H](C)[C@@H]3CCC(=O)[O-])C=C1[NH2+]2

KEGG C18160

Formed in:
- H2O + S-Adenosyl-L-methionine + 3-Vinylbacteriochlorophyllide d <=> S-Adenosyl-homocysteine + Bacteriochlorophyllide d (rxn15932)
Consumed in:
- S-Adenosyl-L-methionine + Bacteriochlorophyllide d <=> S-Adenosyl-homocysteine + H+ + Bacteriochlorophyllide c (rxn15933, EC 2.1.1.-)
- H+ + Farnesyldiphosphate + Bacteriochlorophyllide d <=> PPi + Bacteriochlorophyll d (rxn15935, EC 2.5.1.-)